Organism: Homo sapiens

Regulation collected from pathway and interaction resources:
- MYC (Myc proto-oncogene protein) activates [this gene product] [SPIKE; PMID 17093053]
- Signalling regulators without a cited paper, each activates [this gene product]: IRF1, IRF6 [Wang]
- AR (Androgen receptor) regulates transcription of [this gene product] [HTRIdb; PMID 20610535]
- Transcription factors without a cited paper, each regulates transcription of [this gene product]: STAT1 [KEGG, PAZAR, DoRothEA confidence A]
- Binding partners, no direction known: NFATC1 [KEGG]

Intercellular roles and location: ecm, extracellular, ligand, secreted

Target: IL17D
Identifier: Q8TAD2
Protein name: Interleukin-17D